Organism: Homo sapiens

Complexes listed under this subunit:
5-hydroxytryptamine-3A/D receptor complex: [this subunit], HTR3D [ComplexPortal; PMID 14755292, 24528238, 17392525]
5-hydroxytryptamine-3A/E receptor complex: HTR3E, [this subunit] [ComplexPortal; PMID 14755292, 24528238, 17392525]
5-hydroxytryptamine-3A/B receptor complex: HTR3B x3, [this subunit] x2 [Cellinker, ComplexPortal; PMID 14755292, 24528238, 17392525, 16116092]
5-hydroxytryptamine-3A receptor complex: [this subunit] x5 [ComplexPortal, PDB; PMID 14755292, 24528238, 17392525, 16116092; PDB:8blb, PDB:8bl8, PDB:8bla, PDB:8axd]

Subunit: HTR3A